Cadmium Chloride (part 3 of 32)
Homo sapiens, Comparative Toxicogenomics Database, MeSH D019256

- ALOXE3, ANKRD60, APH1B, ASTN2, ATP2A1, BCAS1, BCL2L15, CCDC25, CCN4, CCNB1IP1, CRYBA4, DENND6A, ERVW-1, FER, GMPR, HJURP, IGHD, LAMP3, LCN2, LCN8, LIN28A, MAGEA5P, MCPH1, METTL25, MICU1, NCS1, NUDT18, OCA2, OR52R1, PGLYRP4, PIERCE1, PLA2G12B, RAB6B, RBM43, RBMX2, RPS24, RTF1, SFRP1, SLC49A3, SLC4A8, SLC6A7, SPEM1, TAC4, TAF1D, TIPE3, TNS4, UBE2D3, VN1R2, ZNF418, ZNG1A, ZRANB1 (PMID 21457566)
- ADAR, AKT3, APC, B2M, BAD, CDC42, CSNK2A1, EIF4B, EIF4G1, ELK1, FASLG, FKBP1A, GSK3B, HSPB1, ITGB1, MTOR, MYD88, NFKBIA, PDGFRA, PDPK1, PIK3CA, RAC1, RBL2, RHEB, RHOA, TCL1A, TOLLIP (PMID 33129824)
- CAB39L, CREBRF, CSH2, FBLN5, KRTAP10-2, MGAM, MT1B, MT1DP, MT1F, MT1G, MT1H, MT1HL1, MT1M, MT1P3, NPNT, PTCHD4, SCARNA9L, SNORD116-13, SNRPN, TMEM61, ZBTB38 (PMID 26314618)
- CCND3, CDKN1B, CDKN2D, ETS1, KSR1, MAP2K1, MAP2K6, MAP3K1, MAP3K2, MAPK1, MAPK13, MAPK14, MAPK3, MAX, MMP7, NFATC4, PRDX6, RAF1, RB1 (PMID 32512071)
- ADAM8, BICD1, CT45A1, DNAJB9, DYNLT2, EDN1, EGFR, HSPA5, IL13RA2, IL24, MYL6, PTGS2, SERPINB2, SLC30A1, SNORA71B, ZNF165 (PMID 18560533)
- MIR202, MIR370, MIR572, MIR575, MIR601, MIR622, MIR623, MIR629, MIR630, MIR638, MIR654, MIR663A, MIR671, MIR765 (PMID 20145152)
- ABCG2, ANXA2, ETS2, GTPBP6, IFITM2, ITGB3BP, MCM2, PTTG1, SERPINE2, SPP1, SRSF2, TNFAIP3, TYMS (PMID 17547211)
- AMOTL1, ARHGEF2, CLDN1, CLDN12, CLDN2, CLDN4, CRB3, HCLS1, ICAM1, JAM3, OCLN, SMURF1, TJP1 (PMID 25851441)
- ATF4, ATF6, CASP1, DNAJC3, EDEM1, ERN1, GSDMD, HSP90B1, IL18, NLRP3, PDIA4, PYCARD (PMID 30796460)
- BNIP3, MCL1, PRNP, PTMS, RPA3, RPS19 (PMID 12760830)
- CCL2, CNST, ID3, KLF9, TBX3, ZNF676 (PMID 23397585)
- CCND1, CCNE1, CDK2, CDK4, CTSD, MYC (PMID 20219890)
- BCL2L1, E2F1, MIR134, MIR96, RAB22A (PMID 27510461)
- BNIP1, FAM217B, SRSF4, ZBTB1 (PMID 33770205)
- CDH1, CTNND1, HSP90AA1, XDH (PMID 25882684)
- CDKN2B, G6PD, PRDX1, TFRC (PMID 26525392)
- CXCL8, IL1B, IL6, TNF (PMID 15033544)
- MIR155, MIR221, WNT11, ZEB1 (PMID 34905088)
- MMP2, NOTCH1, TGFB1, TGFB2 (PMID 28302721)
- MTF1, SLC11A1, SLC39A1, SLC39A3 (PMID 27647474)
- CASP3, EIF3I, FOXC2 (PMID 30090387)
- FOSB, FOSL1, FOSL2 (PMID 21219922)
- HIF1A, SLC30A5, SLC39A8 (PMID 23811327)
- RPS27A, UBB, UBC (PMID 26558471)
- ABCC1, MT1A (PMID 23724302)
- ALDH1A1, CDH2 (PMID 27224422)
- AMH, BMP5 (PMID 27375191)
- CASP9, TP53 (PMID 23941782)
- CCN1, SLC30A2 (PMID 35027733)
- COL1A1, NR3C1 (PMID 28341147)
- DNMT1, DNMT3A (PMID 22112500)
- FOS, JUN (PMID 11341981)
- GADD45B, PPP1R15A (PMID 19013231)
- HMOX1, MT2A (PMID 10403520)
- HSPA6, SNAI1 (PMID 30998937)
- KLK3, SENP1 (PMID 25014244)
- MIR345, MIR34A (PMID 35183672)
- MT1E, MT1X (PMID 14555400)
- MUC8, TLR4 (PMID 26782637)
- ABCB1 (PMID 1967174)
- ACTB (PMID 20452446)
- BAG3 (PMID 12706811)
- DDIT3 (PMID 11678604)
- DNMT3B (PMID 17938735)
- ERG (PMID 29571895)
- FOXO3 (PMID 30682495)
- HSPA1B (PMID 10544156)
- HSPA7 (PMID 17454561)
- HSPA8 (PMID 26259607)
- MAFG (PMID 11162468)
- MAPK12 (PMID 19757093)
- MIR92A2 (PMID 33865896)
- MMP9 (PMID 38396353)
- NKX3-1 (PMID 11751618)
- NQO1 (PMID 21787730)
- PDGFA (PMID 17125913)
- PLP2 (PMID 22729357)
- PTGS1 (PMID 25645360)
- RAD51C (PMID 27825931)
- SGK1 (PMID 25128767)
- SLC46A1 (PMID 17156779)
- SOST (PMID 22019892)
- TXNRD1 (PMID 15521073)
- VEGFA (PMID 21984483)
- VIM (PMID 9044050)
- VWF (PMID 20580663)
- ZFP36 (PMID 26260164)

Cadmium Chloride results in increased expression of protein:
- ABHD10, ABHD11, ABRAXAS2, ACAA2, ACADM, ACAT1, ACAT2, ACTBL2, ADPRS, AHCY, AHSA1, AK1, AK3, AKR1A1, AKR1B1, ALDH6A1, ALDH9A1, ANXA1, ANXA11, ANXA5, APPL1, ARL3, ARPC2, ATP6V1A, BBS1, BCAT1, BIN1, BKGD, BLVRA, C11orf68, CAP2, CAPG, CAPNS1, CAPZA1, CAPZB, CARHSP1, CAVIN3, CBR3, CCS, CDC42BPB, CFAP36, CFL2, CHMP7, CORO1A, COTL1, CPPED1, CRCP, CRYZ, CS, CTPS2, CTSC, DAP3, DARS1, DCPS, DDAH1, DDAH2, DLD, DNPEP, EIF4E, ELOC, ENO1, ENO2, ENOPH1, EPDR1, ERGIC1, ESD, EXOSC8, FAH, FDXR, FLNC, FSCN1, GALK1, GAPDH, GDI1, GFUS, GINS4, GLRX, GLRX3, GNPDA1, GNPDA2, GNPNAT1, GOT1, GOT2, GPD2, GSS, GSTM3, GSTP1, GSTZ1, HAGH, HDHD2, HIBADH, HNRNPDL, HNRNPUL1, HSP90AB4P, HSPA9, IDH1, IDH3B, IGF2BP2, ISOC2, KYAT3, LACTB2, LANCL1, LDHB, LGALS1, LTA4H, MAPK1, MAPK3, ME1, MPST, MRPS9, MTHFS, NANS, NAXE, NIF3L1, NIPSNAP1, NIPSNAP2, NIPSNAP3A, NPEPPS, NTPCR, NUDT2, NUP160, OAT, PACSIN2, PAFAH1B3, PDIA6, PDXK, PDXP, PEF1, PEPD, PFN2, PGAM1, PGK1, PGLS, PIR, PKM, PLAA, PLBD2, PLIN3, PNPO, POR, PRPSAP1, RAB22A, RAB5B, RABGGTA, RAD23A, RARS1, RIDA, RNPEP, RO60, RPE (PMID 24527689)
- RPRD1B, S100A11, SCRN2, SEC24C, SEPTIN9, SERPINB2, SERPINB6, SERPINB8, SF3B4, SMS, SOD1, SORD, SPR, SRFBP1, ST13, SUCLA2, SUCLG1, SUCLG2, TAGLN2, TLN1, TOR1AIP1, TP53I3, TPI1, TRMT1, TSFM, TTLL12, TUBG1, TXNDC17, UBA1, UBE2N, UGP2, USP15, YWHAG, YWHAZ (PMID 24527689)
- BRD4, CD44, CHTOP, CKAP2, COMMD5, COPS2, DIAPH1, FAM20B, FKBP3, H1-0, IMP3, JUNB, METAP2, OGA, ORC2, PNN, PPP1R10, RANBP2, RPL13, RPL19, RPL4, RRN3, SLC44A1, SMAD5, SRRM1, TCERG1, TOP1, WIPI2 (PMID 33830842)
- ALB, CCDC85C, CHAC2, CNOT4, DCHS1, DERPC, DYNC2H1, GTF2H4, IREB2, LRR1, NDRG3, NEURL4, OGFOD3, PAIP2B, PLK4, POLR2G, RABL3, SEMA3C, SH2D4B, SLC30A1, SRXN1, TNFSF9, TOMM5, TTC9C, VPS33A (PMID 38185225)
- ANXA3, CKMT1B, ENO3, ERCC1, GFM1, GPRIN1, KRT5, KRT8, MPTX1, MSH2, NEDD9, PSME3, PTGS2, TFAM, TPT1, UBE2C, XPO4 (PMID 26220685)
- BDNF, GDNF, IFNG, IGF1, IGFBP1, IL10, IL15, IL16, IL1A, IL3, IL4 (PMID 26138014)
- ARHGDIA, HSP90B1, PPIA, PRDX1, PRDX6, STMN1, TXN, VDAC1 (PMID 16440303)
- H2AX, ICAM1, IL18, IL1B, NOS2, SELE, TNF, VCAM1 (PMID 39778856)
- ATG12, ATG5, ATG7, BNIP3, FOXO3, PIK3C3, RAB7A (PMID 33127495)
- CYBA, CYBB, NCF1, NCF2, NCF4, PRKAA1, RAC1 (PMID 21195169)
- BCL2L1, DNMT1, DNMT3A, DNMT3B, E2F1, MCL1 (PMID 34520792)
- APAF1, BAD, GCLC, SOD2 (PMID 24291162)
- CCND1, CCNE1, CDK2, MYC (PMID 20219890)
- CTNNB1, ITGA5, ITGB1, PXN (PMID 28527916)
- HES1, JAG1, JAG2, SNAI1 (PMID 25118938)
- ATF4, DDIT3, HSPA5 (PMID 21809093)
- ATF6, EIF2AK3, NLRP3 (PMID 30796460)
- CASP8, GFAP, NGFR (PMID 21796402)
- CXCL8, IL1A, IL6 (PMID 38174414)
- HMGA2, MMP2, MMP9 (PMID 28830677)
- KRAS, NRAS, VIM (PMID 23811327)
- AGT, RIPK3 (PMID 35844137)
- ATG4A, BECN1 (PMID 29179951)
- BCL2, CDKN1A (PMID 25111876)
- CASP3, CASP9 (PMID 28342888)
- CCNB1, CDK1 (PMID 26385184)
- CYCS, MT3 (PMID 28422390)
- ERN1, MAP3K5 (PMID 29444456)
- ESR1, ESR2 (PMID 30682495)
- FOSB, FOSL2 (PMID 21219922)
- HMOX1, HSPA4 (PMID 16959797)
- IVL, KRT13 (PMID 30572105)
- KLK3, SENP1 (PMID 25014244)
- MAP1LC3B, SQSTM1 (PMID 34580807)
- MT1A, MT2A (PMID 15788722)
- ACTA2 (PMID 28341147)
- BAX (PMID 12160620)
- CCNA2 (PMID 20054826)
- CDH2 (PMID 27224422)
- ERG (PMID 29571895)
- FAS (PMID 23485651)
- FN1 (PMID 28450285)
- FOSL1 (PMID 20006635)
- GADD45A (PMID 17174997)
- GCLM (PMID 26365678)
- HIF1A (PMID 21984483)
- HSPA1A (PMID 15033544)
- HSPA1B (PMID 10544156)
- IL2 (PMID 15183152)
- ITGAM (PMID 9044050)
- MAF (PMID 35122928)
- MAPK11 (PMID 19757093)
- MAPK14 (PMID 28651161)
- NFE2L2 (PMID 15878868)
- NQO1 (PMID 21787730)
- PIK3CA (PMID 33129824)
- PPARGC1A (PMID 25809595)
- PYCARD (PMID 38401882)
- SNAI2 (PMID 28302721)
- TP53 (PMID 12676607)
- VEGFA (PMID 32783891)
- ZEB1 (PMID 30998937)

Cadmium Chloride results in decreased expression of protein:
- AARS2, ACACA, ANKRD17, BCAM, BICD2, CD2BP2, CHMP4A, CHMP4B, CIP2A, COL1A1, COL5A1, COL6A1, CSNK1A1, CTNNA1, CTNNA2, CTNNBL1, DNAJA1, DR1, EIF1AD, GLG1, GSDME, H1-10, ITGAV, LAMTOR1, LGMN, LPCAT1, MCM4, MCM7, MLF2, MNAT1, NUP188, NUP214, OAT, POLDIP3, POLE3, PRPF4, RNF181, SERBP1, SLC39A14, SNRPC, SNX3, STX12, SUB1, TAF15, TGFB1I1, TGOLN2, TMPO, TPM2, TXNDC9 (PMID 24527689)
- ALDH1A3, CCDC117, DCUN1D1, DEK, DNAJC9, GADD45GIP1, GPRIN1, HMGB1, HSP90B1, HSPA1B, KRT7, NDUFS3, PAFAH1B2, PDIA4, PHLDB1, PODXL, POLR2A, PPIB, PTMA, RCN1, RSRC2, SDF4, SEC61A1, SETD3, SRSF1, SRSF6, STMN1, TIMM8A, TMCO1, TPM1, TPT1, TUBB, TUBB4B, TUBB6, UBE2H, WDR6 (PMID 33830842)
- C18orf15, CCDC150, CNRIP1, COA4, DBF4B, FEM1B, H2BC12, HAO2, MYL9, NCAPG2, PWWP3A, RNF14, SMPD2, SYT11, TDG, TLK1, TRIM5, TSPAN6, WDR4, ZBTB9, ZNF672 (PMID 38185225)
- ANXA1, CALD1, CCT2, CCT5, DDAH2, EEF1B2, HSPA5, HSPD1, LGALS1, LYZ, NME1, PARK7, PDIA3, S100A11, TPI1, UCHL1, VCP, VIM (PMID 24419708)
- ALDH1A7, APOA1, ARHGDIA, CA3, ENO3, GNS, GPS1, GSTA4, HSPA1A, RALA, TPM4 (PMID 26220685)
- CCL11, CCL18, CNTF, EGF, IGFBP2, NTF3, PDGFB, TGFB3 (PMID 26138014)
- ERCC1, MSH2, OGG1, XRCC1 (PMID 22112500)
- BAG1, BCL2A1, BCL2L2 (PMID 12160620)
- CGN, TJAP1, VAPA (PMID 25851441)
- CACYBP, PDIA2 (PMID 16440303)
- CCND1, EIF4E (PMID 15878868)
- CDKN2A, RASSF1 (PMID 17938735)
- MLH1, MSH6 (PMID 28690196)
- PPP2R1B, PPP5C (PMID 18703135)
- RUNX2, SP7 (PMID 34619931)
- ACTB (PMID 20452446)
- AR (PMID 11751618)
- BCL2 (PMID 23485651)
- CCNB1 (PMID 39778856)
- CDC20 (PMID 20054826)
- CDH1 (PMID 25118938)
- CDKN1A (PMID 34520792)
- CDKN1B (PMID 27510461)
- ESR1 (PMID 17125913)
- FOS (PMID 20006635)
- FOXO1 (PMID 34905088)
- KEAP1 (PMID 35122928)
- MAPK12 (PMID 19757093)
- MTDH (PMID 22041583)
- PTEN (PMID 21195169)
- PTGS1 (PMID 25645360)
- SDC4 (PMID 38396353)
- SLC38A3 (PMID 23811327)
- SOD2 (PMID 24291162)
- SPARC (PMID 20837119)
- SQSTM1 (PMID 33127495)
- TGFB1 (PMID 28342888)
- TUBB3 (PMID 21796402)

Cadmium Chloride affects the expression of mRNA:
- ATAD2, AURKB, BTG2, CCNE2, CERS5, CYP1B1, DDIT4, DLGAP5, ERO1A, GPNMB, ITGB1, LAMA3, NCAPD2, NEDD9, NINJ1, NREP, PDLIM1, PHGDH, PIR, POLR3F, PRC1, PSAT1, RPS27L, RSRC2, SETX, SRD5A3, TIPARP, TP53INP1, TSPAN12, UNKL, YEATS2 (PMID 25596134)
- ACTB, AKR1C2, DCD, HSP90AA1, HSP90AB1, HSP90B1, HSPA1A, HSPA2, HSPA5, HSPA8, HSPA9, IDH1, KRT18, MYH7, NUDC, P4HB, PGK1, PPP1R13B, RNF128, RPH3AL, TWIST1, UTS2 (PMID 23828170)
- BAX, BCL2, CCNA1, CCND1, MYC (PMID 23941782)
- MT1B, MT1E, MT1F, MT1L, MT1X (PMID 39280980)
- HIF1A, PGF, VEGFA (PMID 20580663)
- CSTA (PMID 27825931)
- CYP3A7 (PMID 26314618)
- GRB2 (PMID 33129824)
- HSPB1 (PMID 10379001)
- HSPD1 (PMID 10802388)
- TSC22D1 (PMID 27375191)

Cadmium Chloride results in increased phosphorylation of protein:
- MAP2K1, MAP2K2, MAP2K3, MAP2K4, MAP2K6, MAP3K5 (PMID 18703135)
- ATM, ATR, CHEK1, CHEK2, H2AX (PMID 39778856)
- ATF1, CREB1, FOS, MAPK7 (PMID 22521884)
- EIF4EBP1, MTOR, RPS6KB1 (PMID 18021293)
- GSK3A, GSK3B, RPS6KA3 (PMID 24057571)
- AKT1, PDGFRA (PMID 17125913)
- MAPK1, MAPK3 (PMID 10753958)
- MAPK8, MAPK9 (PMID 10874044)
- PTK2, SRC (PMID 28527916)
- RELA, STAT3 (PMID 27634459)
- SMAD2, SMAD3 (PMID 38396353)
- AKT2 (PMID 31120230)
- AKT3 (PMID 26046303)
- CDK1 (PMID 28450285)
- EGFR (PMID 25118938)
- EIF2AK3 (PMID 33127495)
- EIF2S1 (PMID 20600546)
- FOXO3 (PMID 23673518)
- IGF1R (PMID 28302721)
- JUN (PMID 25374377)
- MAPK14 (PMID 16264267)
- MAPKAPK2 (PMID 21219922)
- MDM2 (PMID 25744307)
- MLKL (PMID 35844137)
- NCF1 (PMID 19429262)
- NDRG1 (PMID 25128767)
- NFKBIA (PMID 35122928)
- OCLN (PMID 25851441)
- PTEN (PMID 28651161)
- RB1 (PMID 34520792)
- TP53 (PMID 12676607)

Cadmium Chloride affects the localization of protein:
- AARS1, EIF2B4, EIF3E, EIF3F, EIF5A, HDAC6, LTN1, NARS1, PSMA5, PSMB1, PSMD13, PSMD6, RPL26, RPS10, SARS1, SMN1, TRIM25, TXN, UBE2M, UCHL3, USP10, USP11, USP14, VCP, WARS1, YARS1 (PMID 18261755)
- CDH2, CTNNB1, TJP1 (PMID 24532171)
- CYCS (PMID 24291162)
- ESR1 (PMID 20219890)
- FBL (PMID 10942594)
- NFE2L2 (PMID 16959797)
- RELA (PMID 17391980)
- TP53 (PMID 25118938)

Cadmium Chloride results in decreased activity of protein:
- ACHE, G6PD, GAPDH, GLO1, GSR (PMID 37336463)
- CNTF, IFNG, IL6 (PMID 19635391)
- TP53, TP63, TP73 (PMID 25446071)
- ABCG2 (PMID 22892056)
- ALPL (PMID 27558804)
- CASP3 (PMID 23376331)
- CAT (PMID 28422390)
- CGA (PMID 18040592)
- CYP11A1 (PMID 12080015)
- CYP1A1 (PMID 19477068)
- CYP1A2 (PMID 11162773)
- FOXO3 (PMID 23673518)
- HSF1 (PMID 10403520)
- KCND3 (PMID 11181069)
- KIF5A (PMID 24239783)
- SOD1 (PMID 21040778)
- SOD2 (PMID 27647474)
- TOP2A (PMID 21497582)
- XPA (PMID 17512921)

Cadmium Chloride results in increased secretion of protein:
- CCL17, CCL5, CCL8, CXCL12, IL1B, KITLG, TGFB1 (PMID 26138014)
- CSF2, IFNG, MMP1, MMP12, MMP3, MMP7 (PMID 30572105)
- MMP2, MMP9 (PMID 27510461)
- CDH1 (PMID 18791180)
- CXCL8 (PMID 17391980)
- IL18 (PMID 30796460)
- IL6 (PMID 20399800)
- TNF (PMID 21842098)

Cadmium Chloride results in increased activity of protein:
- CASP3, CASP9 (PMID 16264267)
- HMOX1, POR (PMID 20934533)
- MAPK1, MAPK3 (PMID 19429262)
- ABCC1 (PMID 23724302)
- AR (PMID 11751618)
- CASP7 (PMID 17943274)
- CASP8 (PMID 21697648)
- CAT (PMID 20686333)
- ESR1 (PMID 17716812)
- MAP3K5 (PMID 16337887)
- NFKB1 (PMID 21842098)
- SLC22A8 (PMID 28629854)
- SOD2 (PMID 21040778)

Cadmium Chloride results in decreased phosphorylation of protein:
- AKT1, MAP3K5, BRCA1, CDKN1A, CDKN1B, MDM2 (PMID 28651161)
- JAK1, JAK2 (PMID 19635391)
- ACACA (PMID 33127495)
- HSF1 (PMID 24412756)
- PRKAA1 (PMID 21195169)
- RAF1 (PMID 25744307)
- RPS6KB1 (PMID 34619931)

Cadmium Chloride results in increased expression of:
- EGFR, IL1B, IL6, TNF (PMID 21605009)
- BCL2L11, BID, PMAIP1 (PMID 21787858)
- CTSD, PGR (PMID 22041583)
- FOS, JUN (PMID 9043100)
- ATF4 (PMID 24057571)
- MIR146A (PMID 32783891)

Cadmium Chloride results in increased cleavage of protein:
- LMNA, LMNB1, LMNB2 (PMID 28229933)
- CASP1, IL1B (PMID 30796460)
- CASP3 (PMID 21809093)
- CASP7 (PMID 26046303)
- CASP9 (PMID 24419708)
- CDH1 (PMID 18791180)
- CTSL (PMID 25639782)
- NOTCH4 (PMID 25118938)
- PARP1 (PMID 21544200)

Cadmium Chloride results in increased methylation of mRNA:
- COPS2, DNAJC9, FAM20B, HSPA1B, OGA, NDUFS3, RCN1, RPL13, SRSF1, TIMM8A, TMCO1, TPM2 (PMID 33830842)

Cadmium Chloride affects the activity of protein:
- ATF4, HIF1A, NFE2L2, PPARG, TP53, XBP1 (PMID 25596134)
- MAPK1, MAPK3 (PMID 11678615)
- AHR (PMID 23135549)
- CAT (PMID 23485651)

Cadmium Chloride results in increased expression of protein modified form:
- CASP3, CASP9, PARP1 (PMID 24291162)
- MAPK1, MAPK3 (PMID 27510461)
- MAPK8, MAPK9 (PMID 24419708)
- MAP1LC3B (PMID 25639782)
- RAC1 (PMID 28527916)
- RAF1 (PMID 33129824)

Cadmium Chloride affects the phosphorylation of protein:
- BAD, CASP9, CHUK, CREB1, FOXO, MAP2K4, RAF1 (PMID 28651161)
- TP53 (PMID 23941782)

Cadmium Chloride affects the expression of protein:
- BCL2, CCNA1, CCND1, MYC (PMID 23941782)
- HRAS (PMID 23376331)
- HSPD1 (PMID 10802388)

Cadmium Chloride results in increased methylation of promoter:
- ERCC1, MSH2, OGG1, XRCC1 (PMID 22112500)
- CASP8 (PMID 25448810)

Cadmium Chloride results in decreased expression of:
- MIR101, MIR144, MIR21 (PMID 32783891)
- MCL1 (PMID 21787858)
- RUNX2 (PMID 22019892)

Cadmium Chloride results in decreased secretion of protein:
- ANG, IGFBP4, PPBP (PMID 26138014)
- LCN2 (PMID 27888128)

Cadmium Chloride results in increased expression of protein alternative form:
- FN1 (PMID 28341147)
- SOCS2 (PMID 33813002)
- XBP1 (PMID 29444456)

Cadmium Chloride results in increased expression of mRNA alternative form:
- SOD2, SPECC1 (PMID 39280980)
- XBP1 (PMID 19426795)

Cadmium Chloride results in decreased expression of mRNA alternative form:
- CDKN2A (PMID 25448810)
- MIR187 (PMID 27375191)

Cadmium Chloride results in increased localization of protein:
- RELA (PMID 39778856)
- YAP1 (PMID 28450285)

Cadmium Chloride results in increased oxidation of protein:
- TXN, TXN2 (PMID 16337887)

Cadmium Chloride binds to protein:
- AR (PMID 11751618)

Cadmium Chloride results in decreased sumoylation of protein:
- AR (PMID 25014244)

Cadmium Chloride results in increased methylation of promoter alternative form:
- CDKN2A (PMID 25448810)

Cadmium Chloride results in increased degradation of protein:
- NFKBIA (PMID 17391980)

Cadmium Chloride results in increased acetylation of protein:
- PPARGC1A (PMID 25159133)

Cadmium Chloride affects the localization of protein modified form:
- STAT3 (PMID 19429262)

Cadmium Chloride analog results in increased expression of mRNA:
- UGT1A1 (PMID 27060662)

Cadmium Chloride results in increased metabolism of protein:
- VIM (PMID 16264267)

Cadmium Chloride results in increased acetylation of protein alternative form:
- XBP1 (PMID 30796460)

Interactions in context:
- [Cadmium Chloride results in increased abundance of Cadmium] which results in decreased expression of A2M mRNA (PMID 36602393)
- [Cadmium Chloride results in increased abundance of Cadmium] which results in increased expression of AACS mRNA (PMID 35301059)
- [Cadmium Chloride results in increased abundance of Cadmium] which results in decreased expression of AADAC mRNA (PMID 35301059)
- [Cadmium Chloride results in increased abundance of Cadmium] which results in increased expression of AAGAB mRNA (PMID 35301059)
- [Cadmium Chloride results in increased abundance of Cadmium] which results in decreased expression of AAK1 mRNA (PMID 35301059)
- [Cadmium Chloride results in increased abundance of Cadmium] which results in increased expression of AAMP mRNA (PMID 35301059)
- 2-bromopalmitate inhibits the reaction [[Cadmium Chloride results in increased abundance of Cadmium] which results in increased palmitoylation of AARS1 protein] (PMID 38195004)
- [Cadmium Chloride results in increased abundance of Cadmium] which results in increased expression of AARS1 mRNA (PMID 35301059)
- [Cadmium Chloride results in increased abundance of Cadmium] which results in increased palmitoylation of AARS1 protein (PMID 38195004)
- [Cadmium Chloride results in increased abundance of Cadmium] which results in increased expression of AASDH mRNA (PMID 35301059)
- [Cadmium Chloride results in increased abundance of Cadmium] which results in increased expression of AASDHPPT mRNA (PMID 35301059)
- [Cadmium Chloride results in increased abundance of Cadmium] which results in decreased expression of AATF mRNA (PMID 35301059)
- [Cadmium Chloride results in increased abundance of Cadmium] which results in increased expression of ABCA1 mRNA (PMID 35301059)
- 2-bromopalmitate inhibits the reaction [[Cadmium Chloride results in increased abundance of Cadmium] which results in increased palmitoylation of ABCA13 protein] (PMID 38195004)
- [Cadmium Chloride results in increased abundance of Cadmium] which results in decreased expression of ABCA13 mRNA (PMID 35301059)
- [Cadmium Chloride results in increased abundance of Cadmium] which results in increased palmitoylation of ABCA13 protein (PMID 38195004)
- ABCB6 protein inhibits the reaction [HMT-1 gene mutant form results in increased susceptibility to Cadmium Chloride] (PMID 31053883)
- ABCB6 protein results in decreased susceptibility to Cadmium Chloride (PMID 31053883)
- [Cadmium Chloride results in increased abundance of Cadmium] which results in increased expression of ABCB6 mRNA (PMID 35301059)
- [Cadmium Chloride results in increased abundance of Cadmium] which results in increased expression of ABCB7 mRNA (PMID 35301059)
- [Cadmium Chloride results in increased abundance of Cadmium] which results in decreased expression of ABCD1 mRNA (PMID 35301059)
- [Cadmium Chloride results in increased abundance of Cadmium] which results in increased expression of ABCD2 mRNA (PMID 35301059)
- 2-bromopalmitate inhibits the reaction [[Cadmium Chloride results in increased abundance of Cadmium] which results in increased palmitoylation of ABCD3 protein] (PMID 38195004)
- [Cadmium Chloride results in increased abundance of Cadmium] which results in increased expression of ABCD3 mRNA (PMID 35301059)
- [Cadmium Chloride results in increased abundance of Cadmium] which results in increased palmitoylation of ABCD3 protein (PMID 38195004)
- [Cadmium Chloride results in increased abundance of Cadmium] which results in increased expression of ABCG1 mRNA (PMID 35301059)
- [ABCG2 protein co-treated with Cadmium Chloride] results in decreased expression of SOD1 mRNA (PMID 34074729)
- ABCG2 protein inhibits the reaction [Cadmium Chloride results in increased abundance of Cadmium] (PMID 37660740)
- ABCG2 protein inhibits the reaction [Cadmium Chloride results in increased expression of HMOX1 mRNA] (PMID 34074729)
- ABCG2 protein inhibits the reaction [Cadmium Chloride results in increased expression of HMOX1 protein] (PMID 34074729)
- ABCG2 protein inhibits the reaction [Cadmium Chloride results in increased expression of MT1A mRNA] (PMID 34074729)
- ABCG2 protein inhibits the reaction [Cadmium Chloride results in increased expression of MT1A protein] (PMID 37660740)
- ABCG2 protein inhibits the reaction [Cadmium Chloride results in increased expression of MT2A mRNA] (PMID 34074729)
- ABCG2 protein inhibits the reaction [Cadmium Chloride results in increased expression of MT2A protein] (PMID 37660740)
- ABCG2 protein inhibits the reaction [Cadmium Chloride results in increased expression of NQO1 mRNA] (PMID 34074729)
- ABCG2 protein inhibits the reaction [Cadmium Chloride results in increased expression of NQO1 protein] (PMID 34074729)
- ABCG2 protein inhibits the reaction [Cadmium Chloride results in increased expression of SOD1 protein] (PMID 34074729)
- ABCG2 protein mutant form affects the reaction [Cadmium Chloride results in increased expression of HMOX1 protein] (PMID 34074729)
- ABCG2 protein mutant form affects the reaction [Cadmium Chloride results in increased expression of MT1A mRNA] (PMID 34074729)
- ABCG2 protein mutant form affects the reaction [Cadmium Chloride results in increased expression of MT2A mRNA] (PMID 34074729)
- ABCG2 protein mutant form affects the reaction [Cadmium Chloride results in increased expression of NQO1 protein] (PMID 34074729)
- ABCG2 protein mutant form affects the susceptibility to Cadmium Chloride (PMID 34074729)
- [ABCG2 protein mutant form affects the susceptibility to Cadmium Chloride] which affects the uptake of Cadmium (PMID 34074729)
- ABCG2 protein results in decreased susceptibility to Cadmium Chloride (PMID 34074729)
- [ABCG2 protein results in decreased susceptibility to Cadmium Chloride] which results in decreased uptake of Cadmium (PMID 34074729)
- Cadmium Chloride inhibits the reaction [ABCG2 protein results in increased transport of 2-amino-1-methyl-6-phenylimidazo(4,5-b)pyridine] (PMID 22892056)
- Cadmium Chloride inhibits the reaction [ABCG2 protein results in increased transport of Mitoxantrone] (PMID 22892056)
- [Cadmium Chloride results in increased abundance of Cadmium] which results in increased expression of ABCG2 mRNA (PMID 35301059)
- [Cadmium Chloride results in increased abundance of Cadmium] which results in increased expression of ABHD10 mRNA (PMID 35301059)
- [Cadmium Chloride results in increased abundance of Cadmium] which results in increased expression of ABHD5 mRNA (PMID 35301059)
- [Cadmium Chloride results in increased abundance of Cadmium] which results in decreased expression of ABI1 mRNA (PMID 35301059)
- [Cadmium Chloride results in increased abundance of Cadmium] which results in decreased expression of ABI3BP mRNA (PMID 35301059)
- [Cadmium Chloride results in increased abundance of Cadmium] which results in decreased expression of ABL1 mRNA (PMID 31390735)
- [Cadmium Chloride results in increased abundance of Cadmium] which results in increased expression of ACAA1 mRNA (PMID 35301059)
- [Cadmium Chloride results in increased abundance of Cadmium] which results in increased expression of ACACA mRNA (PMID 36602393)
- [Cadmium Chloride results in increased abundance of Cadmium] which results in increased expression of ACAD11 mRNA (PMID 35301059)
- [Cadmium Chloride results in increased abundance of Cadmium] which results in increased expression of ACADS mRNA (PMID 35301059)
- [Cadmium Chloride results in increased abundance of Cadmium] which results in increased expression of ACADVL mRNA (PMID 35301059)
- [Cadmium Chloride results in increased abundance of Cadmium] which results in increased expression of ACAT2 protein (PMID 33040242)
- [Cadmium Chloride results in increased abundance of Cadmium] which results in decreased expression of ACKR2 mRNA (PMID 35301059)
- [Cadmium Chloride results in increased abundance of Cadmium] which results in decreased expression of ACKR3 mRNA (PMID 35301059)
- Cadmium Chloride results in decreased activity of and affects the folding of ACO1 protein (PMID 25106854)
- [Cadmium Chloride results in increased abundance of Cadmium] which results in increased expression of ACO1 mRNA (PMID 35301059)
- 2-bromopalmitate inhibits the reaction [[Cadmium Chloride results in increased abundance of Cadmium] which results in increased palmitoylation of ACO2 protein] (PMID 38195004)
- [Cadmium Chloride results in increased abundance of Cadmium] which results in increased palmitoylation of ACO2 protein (PMID 38195004)
- [Cadmium Chloride results in increased abundance of Cadmium] which results in increased expression of ACOT1 mRNA (PMID 35301059)
- [Cadmium Chloride results in increased abundance of Cadmium] which results in increased expression of ACOT2 mRNA (PMID 35301059)
- [Cadmium Chloride results in increased abundance of Cadmium] which results in increased expression of ACOX1 mRNA (PMID 35301059)
- [Cadmium Chloride results in increased abundance of Cadmium] which results in increased expression of ACOX2 mRNA (PMID 35301059)
- 2-bromopalmitate inhibits the reaction [[Cadmium Chloride results in increased abundance of Cadmium] which results in increased palmitoylation of ACP2 protein] (PMID 38195004)
- [Cadmium Chloride results in increased abundance of Cadmium] which results in increased palmitoylation of ACP2 protein (PMID 38195004)
- [Cadmium Chloride results in increased abundance of Cadmium] which results in increased expression of ACSL1 mRNA (PMID 35301059)
- VIM promotes the reaction [Cadmium Chloride results in increased expression of ACTA2 protein] (PMID 28450285)
- Cadmium Chloride results in increased expression of and results in decreased methylation of ACTB mRNA (PMID 33830842)
- [Cadmium Chloride results in increased abundance of Cadmium] which results in decreased expression of ACTG2 mRNA (PMID 35301059)
- [Cadmium Chloride results in increased abundance of Cadmium] which results in increased expression of ACTL6A mRNA (PMID 35301059)
- [Cadmium Chloride results in increased abundance of Cadmium] which results in decreased expression of ACTL7B mRNA (PMID 35301059)
- [Cadmium Chloride results in increased abundance of Cadmium] which results in decreased expression of ACTN2 mRNA (PMID 35301059)
- [Cadmium Chloride results in increased abundance of Cadmium] which results in increased expression of ACTR10 mRNA (PMID 35301059)
- [Cadmium Chloride results in increased abundance of Cadmium] which results in increased expression of ACTR3 mRNA (PMID 35301059)
- [Cadmium Chloride results in increased abundance of Cadmium] which results in increased expression of ACTR5 mRNA (PMID 35301059)
- [Cadmium Chloride results in increased abundance of Cadmium] which results in increased expression of ACTR6 mRNA (PMID 35301059)
- [Cadmium Chloride results in increased abundance of Cadmium] which results in increased expression of ACTR8 mRNA (PMID 35301059)
- [Cadmium Chloride results in increased abundance of Cadmium] which results in increased expression of ACTRT3 mRNA (PMID 35301059)
- ACVR1B protein affects the reaction [[Cadmium Chloride results in increased abundance of Cadmium] which results in increased phosphorylation of MAP1LC3B protein] (PMID 30804470)
- ACVR1B protein affects the reaction [[Cadmium Chloride results in increased abundance of Cadmium] which results in increased phosphorylation of MAPK1 protein] (PMID 30804470)
- ACVR1B protein affects the reaction [[Cadmium Chloride results in increased abundance of Cadmium] which results in increased phosphorylation of MAPK3 protein] (PMID 30804470)
- ACVR1B protein affects the reaction [[Cadmium Chloride results in increased abundance of Cadmium] which results in increased phosphorylation of SMAD2 protein] (PMID 30804470)
- [Cadmium Chloride results in increased abundance of Cadmium] which results in increased expression of ACVR1B mRNA (PMID 35301059)
- [Cadmium Chloride results in increased abundance of Cadmium] which results in decreased expression of ACVRL1 mRNA (PMID 35301059)
- [Cadmium Chloride results in increased abundance of Cadmium] which results in increased expression of ACY1 mRNA (PMID 35301059)
- [Cadmium Chloride results in increased abundance of Cadmium] which results in decreased expression of ACY3 mRNA (PMID 35301059)
- 2-bromopalmitate inhibits the reaction [[Cadmium Chloride results in increased abundance of Cadmium] which results in increased palmitoylation of ADAM10 protein] (PMID 38195004)
- [Cadmium Chloride results in increased abundance of Cadmium] which results in increased palmitoylation of ADAM10 protein (PMID 38195004)
- [Cadmium Chloride results in increased abundance of Cadmium] which results in decreased expression of ADAM21 mRNA (PMID 35301059)
- [Cadmium Chloride results in increased abundance of Cadmium] which results in decreased expression of ADAM29 mRNA (PMID 35301059)
- TNF affects the reaction [Cadmium Chloride results in increased expression of ADAM8 mRNA] (PMID 18560533)
- [Cadmium Chloride results in increased abundance of Cadmium] which results in increased expression of ADAMTS10 mRNA (PMID 35301059)
- [Cadmium Chloride results in increased abundance of Cadmium] which results in decreased expression of ADAMTS18 mRNA (PMID 35301059)
